Organisms with evidence: Variovorax paradoxus, Advenella mimigardefordensis DPN7
Source: MetaCyc
The source copy stores no step order; order and directions below are inferred from shared metabolites.

Reactions in order:
1. 3,3'-thiodipropanoate + H2O => 3-sulfanylpropanoate + 3-hydroxypropanoate (EC 3.13.1.-)
   no enzyme is linked to this step in the database
2. 3-sulfanylpropanoate + oxygen => 3-sulfinopropionate + H+ (EC 1.13.11.91)
   enzyme: 3-mercaptopropionate dioxygenase [Variovorax paradoxus], encoded by cdo (B9U5L8)
   enzyme: 3-mercaptopropionate dioxygenase [Advenella mimigardefordensis DPN7], encoded by mdo (B3TZD7)
3. 3-sulfinopropionate + an acyl-CoA => 3-sulfinopropanoyl-CoA + a carboxylate (EC 2.3.1.-)
   enzyme: acyl-CoA:3-sulfinopropionate CoA-transferase [Variovorax paradoxus], encoded by act (B9U6P4)
4. 3-sulfinopropanoyl-CoA + H2O => propanoyl-CoA + sulfite + H+ (EC 3.13.1.4)
   enzyme: 3-sulfinopropionyl-CoA desulfinase [Advenella mimigardefordensis DPN7], encoded by acd (MIM_c31390); cofactors: FAD

Genes (4): cdo, mdo, act, acd

Pathway name: 3,3'-thiodipropanoate degradation

Identifier: PWY-7465
Synonyms: 3,3'-thiodipropanoate degradation,3,3'-thiodipropionate degradation
Pathway class: Sulfur Compound Metabolism
Expected taxonomic range: Bacteria
